A KEGG ortholog group

## Reactions catalysed
Quillaic acid <=> Quillaic acid 3-O-beta-D-glucuronide (R13151)

## Pathways
Biosynthesis of various plant secondary metabolites (map00999)
Metabolic pathways (map01100)
Biosynthesis of secondary metabolites (map01110)

## Modules
QS-7 biosynthesis, 2,3-epoxysqualene => QS-7 (M00971)

## Functional classification
Glycosyltransferase reactions [br08203.html] > Glucuronyltransferase reactions

The ortholog described above: quillaic acid 3-O-glucuronosyltransferase
KEGG ortholog K26483
Symbol: CSLM

## References
Reed J et al. Elucidation of the pathway for biosynthesis of saponin adjuvants from the soapbark tree. Science 379:1252-1264 (2023) doi:10.1126/science.adf3727
